Pathway figure: TNF superfamily: costimulation and clinical applications
Paper: TNF superfamily: costimulation and clinical applications. Dass S Vinay, et al. Cell Biol Int. ;33(4):453-465. PMC2712666, Figure 3
Candidate Homo sapiens genes, from OCR of the figure and alias matching: CD27, CD70, TRAF2, PI3

Caption: Signaling via CD27-CD70 pathways provides positive immune regulation. When stimulated with appropriate agonist such as anti-CD27 or anti-CD70 or cell lines made to express these molecules relay signals through TRAF2/5 resulting in long-term survival of cells via induction of NIK and NF-κB. Signals also result lead to the expression of PI3 kinase, ERK1/2, PLCγ leading to robust cell division.
